Fructose Induced ATP Depletion and Uric Acid Generation
Fructose: Metabolic signal and modern hazard. Richard J Johnson, et al. Nat Metab. 2026 May;8(5). PMC13178449, F4

The schematic highlights the relationship among the fructolytic, polyol, and purine degradation pathways (gray boxes). The relative fluxes are indicated by thickness of arrows with the results on metabolites indicated with up or down arrows. Activation (green dotted arrows) and inhibition (red lines) of key enzymes or transcription factors are indicated. The rapid consumption of ATP by ketohexokinase-C (KHK-C) and resulting sequestration of phosphate in fructose 1-phosphate (F1P) results in transient ATP depletion and activation of AMP deaminase-2 (AMPD2) to eventually generate uric acid. Uric acid stimulates aldose reductase (AR), KHK-C, and the transcription factors sterol regulatory element binding protein-1c (SREBP-1c) and carbohydrate-response element binding protein (ChREBP). Inosine monophosphate (IMP) inhibits aldolase B perhaps enhancing the amplification of F1P sequestration. Because humans lack uricase, which converts uric acid to allantoin, the uric acid response is greater in humans than most mammals. Other abbreviations in alphabetic order: ADP, adenosine diphosphate; AMP, adenosine monophosphate; GTP, guanidylate triphosphate; Pi, inorganic phosphate; SDH, sorbitol dehydrogenase
